Pathway figure: Mitochondria in ferroptosis
Paper: Organelle-specific regulation of ferroptosis. Xin Chen, et al. Cell Death Differ. 2021 Oct;28(10):2843-2856. PMC8481335, F2
Text mining of the figure suggests these Homo sapiens genes: MFN2, MFN1, DGUOK, STING1, POLG, SOD2, CGAS, GPX4, DHODH, AIFM1, LONP1, TFAM, HMOX1, FH, SLC25A37, SLC25A28, PDK4, IDH2, NFS1, FXN, ISCU, IREB2, GLS2, FES, MPC1, CISD1, CISD2

Caption: a Mitochondrial ROS. GPX4, SOD2, and MGST1 are mitochondria-associated antioxidant proteins, which play a major role in protecting mitochondria from oxidative damage during ferroptosis. In addition, mitochondrial DHODH limits ferroptosis through the reduction of CoQ10 to ubiquinol. Mitochondrial oxidative damage induces the release of AIFM1, which promotes ferroptosis through its translocation to the nucleus. The STING1-MFN1/2 pathway triggers ferroptosis by inducing mitochondrial fusion and subsequent ROS production. b Mitochondrial iron. Iron can be transported to the mitochondria via SLC25A37 and SLC25A28 and used to synthesize heme/Fe-S, or it can be stored in ferritin in mitochondria. Heme is catalyzed by HMOX1 and decomposes into Fe2+, and acts as a key cofactor of ETC by which heme promotes ferroptosis. The inhibition of iron-sulfur cluster assembly proteins, including NFS1, FXN, and ISCU, can enhance ferroptosis by the activation of an IREB2-mediated iron-starvation response. Fe-S proteins CISD1 and CISD2 inhibit ferroptosis by decreasing intracellular iron levels. c Mitochondrial DNA (mtDNA). POLG (DNA polymerase) and DGUOK (deoxynucleoside synthesis enzyme) are required for mtDNA replication. The inhibition of POLG by zalcitabine and TFAM degradation induce mtDNA stress, which activates GAS-STING1 pathway-dependent autophagy to mediate ferroptosis. d The TCA cycle transfers electrons to the ETC, which releases ROS to induce ferroptosis. The TCA cycle also enhances ferroptosis by promoting ACAC-mediated fatty acid synthesis. This effect is inhibited by PDK4-mediated glucose metabolism or enhanced by GLS2-mediated glutaminolysis. In addition, the suppression of MPC1 also enhances ferroptosis partly through increasing glutaminolysis. Abbreviations: ACAC acetyl-CoA carboxylase, AIFM1/AIF apoptosis-inducing factor mitochondria-associated 1, ALOX lipoxygenase, CGAS cyclic GMP-AMP synthase, CISD1 CDGSH iron sulfur domain 1, CISD2 CDGSH iron sulfur domain 2, DGUOK deoxyguanosine kinase, DHODH dihydroorotate dehydrogenase (quinone), ETC electron transport chain, FH fumarate hydratase, FXN frataxin, GLS2 glutaminase 2, GPX4 glutathione peroxidase 4, HMOX1/HO1 heme oxygenase 1, IDH2 isocitrate dehydrogenase (NADP[+]) 2, IREB2/IRP2 iron-responsive element binding protein 2, ISCU iron–sulfur cluster assembly enzyme, LONP1 Lon peptidase 1, mitochondrial, MFN1 mitofusin 1, MFN2 mitofusin 2, MGST1 microsomal glutathione S-transferase 1, MPC1 mitochondrial pyruvate carrier 1, NADH dihydronicotinamide adenine dinucleotide, PDH pyruvate dehydrogenase, PDK4 pyruvate dehydrogenase kinase 4, PLOOH phospholipid hydroperoxide, POLG DNA polymerase gamma, catalytic subunit, PUFA polyunsaturated fatty acid, ROS reactive oxygen species, SLC25A28/mitoferrin-2 solute carrier family 25 member 28, SLC25A37/mitoferrin-1 solute carrier family 25 member 37, SOD2 superoxide dismutase 2, STING1/TMEM173 stimulator of interferon response cGAMP interactor 1, TFAM transcription factor A, mitochondrial.
